Text mining of the figure suggests these Homo sapiens genes: LDLR, ABCA1, SCAP, HMGCR, ACAT2, ABCG8, ABCG5

Caption: Endosomal transport channels and regulation of lipoprotein-derived cholesterol in hepatocytes.In many models, it was thought that cholesterol from all sources would enter a common regulatory pool before subsequent trafficking and regulatory steps. We present evidence here that supports a model where there is independent uptake, trafficking and regulation of cholesterol taken up from LDL, chylomicron remnants (CR) and HDL. HDL-derived cholesterol is taken up by SR-BI or ecto-F1-ATPase/P2Y13 (right side), directed to the apical surface of the plasma membrane and released into the bile. CR-derived cholesterol (from the diet; middle section) is directed to the ER membrane to interact with SCAP (so-called “regulatory’ pool) to prevent release of SREBP2, thereby preventing upregulation of transcription of LDLR and HMGCR (among others). Excess cholesterol in the ER membrane can be esterified to CE by ACAT1 and stored within a cytosolic lipid droplet (LD). LDL-derived cholesterol is directed to a subdomain of the ER where the cholesterol is esterified by ACAT2. This CE is directed toward the lumen of the ER to interact with apoB-100 forming a precursor VLDL particle. Upon sufficient lipidation, the VLDL is secreted. Since the LDL-derived cholesterol bypasses SCAP (or other elements of the regulatory pool), we have termed this a shunt pathway. ABCA1/ABCG1 mediate cholesterol efflux to form HDL and reduce the cholesterol load in hepatocytes. Interestingly, cholesterol efflux and HDL biogenesis and then reuptake of HDL by SR-BI or P2Y13 may not represent a futile cycle if that cholesterol is redirected to bile acid secretion. All of these pathways represent channels with independent effectors mediating trafficking and regulation, with independent effects on intracellular cholesterol homeostasis.
Paper: Shunts, channels and lipoprotein endosomal traffic: a new model of cholesterol homeostasis in the hepatocyte. Robert Scott Kiss, et al. J Biomed Res. 2017;31(2):95-107. PMC5445212, F1
Pathway figure: Endosomal transport channels and regulation of lipoprotein-derived cholesterol in hepatocytes.In many models, it was thought that cholesterol from all sources would enter a common regulatory pool before subsequent trafficking and regulatory steps
